Phosphatidylinositol 3-kinase VPS34 (VPS34, YLR240W, UniProt P22543); also called PI3-kinase VPS34, PI3K VPS34, PtdIns-3-kinase VPS34, Carboxypeptidase Y-deficient protein 15, Vacuolar protein sorting-associated protein 34, Vacuolar protein-targeting protein 29

Organism: Saccharomyces cerevisiae S288C
EC: 2.7.1.137
Location: Golgi apparatus, trans-Golgi network membrane; Peripheral membrane protein. Endosome membrane; Peripheral membrane protein
General function: Involved in binding
Specific function: Phosphatidylinositol 3-kinase required for cytoplasm to vacuole transport (Cvt) and autophagy as a part of the autophagy- specific VPS34 PI3-kinase complex I. This complex is essential to recruit the ATG8-phosphatidylinositol conjugate and the ATG12-ATG5 conjugate to the pre-autophagosomal structure. Also involved in endosome-to-Golgi retrograde transport as part of the VPS34 PI3- kinase complex II. This second complex is required for the endosome-to-Golgi retrieval of PEP1 and KEX2, and the recruitment of VPS5 and VPS7, two components of the retromer complex, to endosomal membranes (probably through the synthesis of a specific pool of phosphatidylinositol 3-phosphate recruiting the retromer to the endosomes). Its activation by VPS15 may lead to the phosphorylation of phosphatidylinositol in the sorting compartment membrane. Finally, it might also be involved in ethanol tolerance and cell wall integrity

Reactions:
1-Phosphatidyl-D-myo-inositol + Adenosine triphosphate => 1-phosphatidyl-1D-myo-inositol 4-phosphate + ADP
Adenosine triphosphate + 1-Phosphatidyl-D-myo-inositol => 1-phosphatidyl-1D-myo-inositol 3-phosphate + ADP

Pathways:
Inositol Metabolism (PW002498); Inositol phosphate metabolism (PW002495); Inositol phosphate metabolism (ec00562)

Metabolites:
Adenosine triphosphate; 1-Phosphatidyl-D-myo-inositol; ADP; 1-phosphatidyl-1D-myo-inositol 4-phosphate

Gene Ontology:
Component: phosphoinositide 3-kinase complex; macromolecular complex; protein complex
Function: catalytic activity; transferase activity; transferase activity, transferring phosphorus-containing groups; binding; kinase activity; phosphotransferase activity, alcohol group as acceptor; lipid kinase activity; inositol or phosphatidylinositol kinase activity; phosphoinositide 3-kinase activity; 1-phosphatidylinositol-3-kinase activity
Process: regulation of biological process; regulation of cellular process; signal transduction; organophosphate metabolic process; phospholipid metabolic process; intracellular signal transduction; second-messenger-mediated signaling; metabolic process; phosphoinositide-mediated signaling; glycerophospholipid metabolic process; phosphoinositide metabolic process; phosphoinositide phosphorylation; biological regulation

References:
PMID 2247081, PMID 9169871, PMID 3062374, PMID 2555343, PMID 8387919, PMID 8385367, PMID 7989323, PMID 7929582, PMID 11157979, PMID 11523784, PMID 12244127, PMID 14562095, PMID 14562106